Alcaligin biosynthesis in Bordetella bronchiseptica (strain ATCC BAA-588 / NCTC 13252 / RB50) (Alcaligenes bronchisepticus)

Class: Siderophore biosynthesis

Member: Alcaligin biosynthesis enzyme, gene alcA (BB3893), UniProt Q44740, EC 1.-.-.-
  Cofactors: FAD
